Protein: Pde3a (phosphodiesterase 3A, cGMP inhibited)
Species: Mus musculus
Database: PhosphoSitePlus regulatory sites
Protein type: EC 3.1.4.17; Membrane protein, integral; Membrane protein, multi-pass; Nucleotide Metabolism - purine; Phosphodiesterase
UniProt: Q9Z0X4

Modified sites with a known effect (4):
- S290 phosphorylation: GWKRRRRsSSVVAGE | function: enzymatic activity, induced | note: activated during oocytes maturation in mouse treated with hCG ; required for insulin-dependent Xenopus oocyte maturation | PMID 17124499
- S291 phosphorylation: WKRRRRSsSVVAGEM | function: enzymatic activity, induced | note: activated during oocytes maturation in mouse treated with hCG ; required for insulin-dependent Xenopus oocyte maturation | PMID 17124499
- S292 phosphorylation: KRRRRSSsVVAGEMS | function: enzymatic activity, induced | note: activated during oocytes maturation in mouse treated with hCG ; required for insulin-dependent Xenopus oocyte maturation | PMID 17124499
- S654 phosphorylation: REPQRKAsACGTYTS | function: enzymatic activity, inhibited | PMID 34252457
